# (GlcN)1 (LIdoA)1
KEGG glycan G09827

Properties
* Mass: 355.3
* Composition: (GlcN)1 (LIdoA)1

Cross-references
* CCSD
* :
* 8927
* 37782
* 37783
* GlyTouCan:
* G64736EF
* JCGGDB:
* JCGG-STR014973
